(Z)-3-Peroxyaminoacrylate (cpd21482) in ModelSEED biochemistry

formula C3H5NO3, charge 0, mass 103.0; SMILES N/C=C\C(=O)OO; InChIKey WQKGFGLGYOHJOG-UPHRSURJSA-N

Synonyms: (2Z)-3-aminoprop-2-eneperoxoic acid; (Z)-3-aminoperacrylic acid; aminoacrylate peracid; peroxy aminoacrylate; peroxyaminoacrylate

KEGG C20249; MetaCyc CPD0-2340; ChEBI 59892

Formed in:
- H2O + (Z)-3-Ureidoacrylate peracid <=> H+ + Carbamate + (Z)-3-Peroxyaminoacrylate (rxn16794, EC 3.5.1.-, 3.5.1.110)
- H2O + H+ + (Z)-3-Ureidoacrylate peracid => CO2 + NH3 + (Z)-3-Peroxyaminoacrylate (rxn16795, EC 3.5.1.110)
Consumed in:
- (Z)-3-Peroxyaminoacrylate => Aminoacrylate (rxn16828)
- (Z)-3-Peroxyaminoacrylate + Donor-H2 <=> H2O + H+ + Aminoacrylate + Acceptor (rxn26398)
- H+ + (Z)-3-Peroxyaminoacrylate + Donor-H2 <=> H2O + Aminoacrylate + Sulfur-Acceptors (rxn50356)